monoethyl phthalate
Homo sapiens, Comparative Toxicogenomics Database, MeSH C581825

Monoethyl phthalate binds to protein:
- PPARA, PPARD, PPARG (PMID 23843199)
- NR1I3 (PMID 25938866)

Monoethyl phthalate results in increased expression of mRNA:
- CYP11A1, CYP19A1 (PMID 29089286)

Monoethyl phthalate results in increased secretion of protein:
- AMH (PMID 29206197)

Monoethyl phthalate affects the expression of mRNA:
- PPARG (PMID 28381288)

Interactions in context:
- [mono(2-ethyl-5-hydroxyhexyl) phthalate co-treated with mono-(2-ethylhexyl)phthalate co-treated with mono(2-ethyl-5-oxohexyl)phthalate co-treated with 2-ethyl-5-carboxypentyl phthalate co-treated with mono-isobutyl phthalate co-treated with mono-benzyl phthalate co-treated with monobutyl phthalate metabolite co-treated with monoethyl phthalate co-treated with monobutyl phthalate] results in increased expression of ACTB mRNA (PMID 38992643)
- [diethyl phthalate results in increased abundance of monoethyl phthalate] which results in decreased expression of AREG mRNA (PMID 32341500)
- [monoethyl phthalate co-treated with mono-(2-ethylhexyl)phthalate co-treated with monobutyl phthalate co-treated with mono-isobutyl phthalate co-treated with monoisononylphthalate co-treated with mono-benzyl phthalate] results in increased expression of BAX mRNA (PMID 35861251)
- [monoethyl phthalate co-treated with mono-(2-ethylhexyl)phthalate co-treated with monobutyl phthalate co-treated with mono-isobutyl phthalate co-treated with monoisononylphthalate co-treated with mono-benzyl phthalate] results in increased expression of BCL2 mRNA (PMID 35861251)
- [diethyl phthalate results in increased abundance of monoethyl phthalate] which results in decreased expression of CA8 mRNA (PMID 32341500)
- [monoethyl phthalate co-treated with mono-(2-ethylhexyl)phthalate co-treated with monobutyl phthalate co-treated with mono-isobutyl phthalate co-treated with monoisononylphthalate co-treated with mono-benzyl phthalate] affects the expression of CASP3 mRNA (PMID 35861251)
- [monoethyl phthalate co-treated with mono-(2-ethylhexyl)phthalate co-treated with monobutyl phthalate co-treated with mono-isobutyl phthalate co-treated with monoisononylphthalate co-treated with mono-benzyl phthalate] results in increased expression of CASP8 mRNA (PMID 35861251)
- [monoethyl phthalate co-treated with mono-(2-ethylhexyl)phthalate co-treated with monobutyl phthalate co-treated with mono-isobutyl phthalate co-treated with monoisononylphthalate co-treated with mono-benzyl phthalate] results in increased expression of CAT mRNA (PMID 35861251)
- [mono(2-ethyl-5-hydroxyhexyl) phthalate co-treated with mono-(2-ethylhexyl)phthalate co-treated with mono(2-ethyl-5-oxohexyl)phthalate co-treated with 2-ethyl-5-carboxypentyl phthalate co-treated with mono-isobutyl phthalate co-treated with mono-benzyl phthalate co-treated with monoethyl phthalate co-treated with monobutyl phthalate] affects the expression of CCDC163 mRNA (PMID 37160244)
- [monoethyl phthalate co-treated with mono-(2-ethylhexyl)phthalate co-treated with monobutyl phthalate co-treated with mono-isobutyl phthalate co-treated with monoisononylphthalate co-treated with mono-benzyl phthalate] results in decreased expression of CDKN2A mRNA (PMID 35861251)
- [mono(2-ethyl-5-hydroxyhexyl) phthalate co-treated with mono-(2-ethylhexyl)phthalate co-treated with mono(2-ethyl-5-oxohexyl)phthalate co-treated with 2-ethyl-5-carboxypentyl phthalate co-treated with mono-isobutyl phthalate co-treated with mono-benzyl phthalate co-treated with monoethyl phthalate co-treated with monobutyl phthalate] affects the expression of DCAKD mRNA (PMID 37160244)
- [monoethyl phthalate co-treated with mono-(2-ethylhexyl)phthalate co-treated with monobutyl phthalate co-treated with mono-isobutyl phthalate co-treated with monoisononylphthalate co-treated with mono-benzyl phthalate] results in increased expression of DICER1 mRNA (PMID 35861251)
- [monoethyl phthalate co-treated with mono-(2-ethylhexyl)phthalate co-treated with monobutyl phthalate co-treated with mono-isobutyl phthalate co-treated with monoisononylphthalate co-treated with mono-benzyl phthalate] affects the expression of DNMT1 mRNA (PMID 35861251)
- [monoethyl phthalate co-treated with mono-(2-ethylhexyl)phthalate co-treated with monobutyl phthalate co-treated with mono-isobutyl phthalate co-treated with monoisononylphthalate co-treated with mono-benzyl phthalate] results in increased expression of DNMT1 mRNA (PMID 35861251)
- [monoethyl phthalate co-treated with mono-(2-ethylhexyl)phthalate co-treated with monobutyl phthalate co-treated with mono-isobutyl phthalate co-treated with monoisononylphthalate co-treated with mono-benzyl phthalate] results in increased expression of DROSHA mRNA (PMID 35861251)
- [monoethyl phthalate co-treated with mono-(2-ethylhexyl)phthalate co-treated with monobutyl phthalate co-treated with mono-isobutyl phthalate co-treated with monoisononylphthalate co-treated with mono-benzyl phthalate] affects the expression of ESR1 mRNA (PMID 35861251)
- [mono(2-ethyl-5-hydroxyhexyl) phthalate co-treated with mono-(2-ethylhexyl)phthalate co-treated with mono(2-ethyl-5-oxohexyl)phthalate co-treated with 2-ethyl-5-carboxypentyl phthalate co-treated with mono-isobutyl phthalate co-treated with mono-benzyl phthalate co-treated with monobutyl phthalate metabolite co-treated with monoethyl phthalate co-treated with monobutyl phthalate] affects the expression of EXOSC1 mRNA (PMID 38992643)
- [FLG gene polymorphism affects the susceptibility to diethyl phthalate] which affects the abundance of monoethyl phthalate (PMID 24380925)
- [mono(2-ethyl-5-hydroxyhexyl) phthalate co-treated with mono-(2-ethylhexyl)phthalate co-treated with mono(2-ethyl-5-oxohexyl)phthalate co-treated with 2-ethyl-5-carboxypentyl phthalate co-treated with mono-isobutyl phthalate co-treated with mono-benzyl phthalate co-treated with monobutyl phthalate metabolite co-treated with monoethyl phthalate co-treated with monobutyl phthalate] results in decreased expression of GORASP2 mRNA (PMID 38992643)
- [mono(2-ethyl-5-hydroxyhexyl) phthalate co-treated with mono-(2-ethylhexyl)phthalate co-treated with mono(2-ethyl-5-oxohexyl)phthalate co-treated with 2-ethyl-5-carboxypentyl phthalate co-treated with mono-isobutyl phthalate co-treated with mono-benzyl phthalate co-treated with monoethyl phthalate co-treated with monobutyl phthalate] affects the expression of IFI6 mRNA (PMID 37160244)
- [monoethyl phthalate co-treated with mono-(2-ethylhexyl)phthalate co-treated with monobutyl phthalate co-treated with mono-isobutyl phthalate co-treated with monoisononylphthalate co-treated with mono-benzyl phthalate] results in increased expression of MIR141 mRNA (PMID 35861251)
- [diethyl phthalate results in increased abundance of monoethyl phthalate] which affects the secretion of MIR15A (PMID 33885134)
- [monoethyl phthalate co-treated with mono-(2-ethylhexyl)phthalate co-treated with monobutyl phthalate co-treated with mono-isobutyl phthalate co-treated with monoisononylphthalate co-treated with mono-benzyl phthalate] affects the expression of MIR184 mRNA (PMID 35861251)
- [diethyl phthalate results in increased abundance of monoethyl phthalate] which affects the secretion of MIR192 (PMID 33885134)
- [diethyl phthalate results in increased abundance of monoethyl phthalate] which affects the secretion of MIR210 (PMID 33885134)
- [diethyl phthalate results in increased abundance of monoethyl phthalate] which affects the secretion of MIR222 (PMID 33885134)
- [diethyl phthalate results in increased abundance of monoethyl phthalate] which affects the secretion of MIR25 (PMID 33885134)
- [diethyl phthalate results in increased abundance of monoethyl phthalate] which affects the secretion of MIR34A (PMID 33885134)
- [diethyl phthalate results in increased abundance of monoethyl phthalate] which affects the secretion of MIR376A1 (PMID 33885134)
- [diethyl phthalate results in increased abundance of monoethyl phthalate] which affects the secretion of MIR376C (PMID 33885134)
- [diethyl phthalate results in increased abundance of monoethyl phthalate] which affects the secretion of MIR572 (PMID 33885134)
- [diethyl phthalate results in increased abundance of monoethyl phthalate] which affects the secretion of MIR590 (PMID 33885134)
- [monoethyl phthalate co-treated with mono-(2-ethylhexyl)phthalate co-treated with monobutyl phthalate co-treated with mono-isobutyl phthalate co-treated with monoisononylphthalate co-treated with mono-benzyl phthalate] affects the expression of MKI67 mRNA (PMID 35861251)
- [diethyl phthalate results in increased abundance of monoethyl phthalate] which results in decreased expression of MPZL3 mRNA (PMID 32341500)
- [diethyl phthalate results in increased abundance of monoethyl phthalate] which results in decreased expression of P4HA1 mRNA (PMID 32341500)
- [mono(2-ethyl-5-hydroxyhexyl) phthalate co-treated with mono-(2-ethylhexyl)phthalate co-treated with mono(2-ethyl-5-oxohexyl)phthalate co-treated with 2-ethyl-5-carboxypentyl phthalate co-treated with mono-isobutyl phthalate co-treated with mono-benzyl phthalate co-treated with monoethyl phthalate co-treated with monobutyl phthalate] affects the expression of PFAS mRNA (PMID 37160244)
- [diethyl phthalate results in increased abundance of monoethyl phthalate] which results in decreased expression of PLEKHA6 mRNA (PMID 32341500)
- [mono(2-ethyl-5-hydroxyhexyl) phthalate co-treated with mono-(2-ethylhexyl)phthalate co-treated with mono(2-ethyl-5-oxohexyl)phthalate co-treated with 2-ethyl-5-carboxypentyl phthalate co-treated with mono-isobutyl phthalate co-treated with mono-benzyl phthalate co-treated with monobutyl phthalate metabolite co-treated with monoethyl phthalate co-treated with monobutyl phthalate] affects the expression of RNR2 mRNA (PMID 38992643)
- [monoethyl phthalate co-treated with mono-(2-ethylhexyl)phthalate co-treated with monobutyl phthalate co-treated with mono-isobutyl phthalate co-treated with monoisononylphthalate co-treated with mono-benzyl phthalate] results in increased expression of SOD1 mRNA (PMID 35861251)
- [mono(2-ethyl-5-hydroxyhexyl) phthalate co-treated with mono-(2-ethylhexyl)phthalate co-treated with mono(2-ethyl-5-oxohexyl)phthalate co-treated with 2-ethyl-5-carboxypentyl phthalate co-treated with mono-isobutyl phthalate co-treated with mono-benzyl phthalate co-treated with monoethyl phthalate co-treated with monobutyl phthalate] affects the expression of SPRY4-AS1 mRNA (PMID 37160244)
- [diethyl phthalate results in increased abundance of monoethyl phthalate] which results in decreased expression of TMC4 mRNA (PMID 32341500)
- [mono(2-ethyl-5-hydroxyhexyl) phthalate co-treated with mono-(2-ethylhexyl)phthalate co-treated with mono(2-ethyl-5-oxohexyl)phthalate co-treated with 2-ethyl-5-carboxypentyl phthalate co-treated with mono-isobutyl phthalate co-treated with mono-benzyl phthalate co-treated with monobutyl phthalate metabolite co-treated with monoethyl phthalate co-treated with monobutyl phthalate] results in decreased expression of TP53I13 mRNA (PMID 38992643)
- [diethyl phthalate results in increased abundance of monoethyl phthalate] which affects the secretion of VTRNA2-1 (PMID 33885134)

Effects on cell and tissue processes:
- [[Phthalic Acids results in increased abundance of monoethyl phthalate] which results in decreased estradiol secretion] which results in decreased abundance of Estradiol, in Serum (PMID 28637469)
- [monoethyl phthalate results in decreased inhibin secretion] which results in decreased secretion of INHBB protein, in Serum (PMID 24945889)
- [monoethyl phthalate co-treated with mono-(2-ethylhexyl)phthalate co-treated with monobutyl phthalate co-treated with mono-isobutyl phthalate co-treated with monoisononylphthalate co-treated with mono-benzyl phthalate] results in increased negative regulation of cellular metabolic process, in Prostate, Epithelial Cells, Cell Line, Tumor (PMID 35861251)
- [monoethyl phthalate co-treated with mono-(2-ethylhexyl)phthalate co-treated with monobutyl phthalate co-treated with mono-isobutyl phthalate co-treated with monoisononylphthalate co-treated with mono-benzyl phthalate] results in increased negative regulation of cellular metabolic process, in Prostate, Epithelial Cells, Cell Line, Transformed (PMID 35861251)
- [monoethyl phthalate affects negative regulation of progesterone biosynthetic process] which results in decreased abundance of Progesterone, in Serum (PMID 25596636)
- [monoethyl phthalate co-treated with mono-(2-ethylhexyl)phthalate co-treated with monobutyl phthalate co-treated with mono-isobutyl phthalate co-treated with monoisononylphthalate co-treated with mono-benzyl phthalate] results in increased positive regulation of cell migration, in Prostate, Epithelial Cells, Cell Line, Tumor (PMID 35861251)
- [monoethyl phthalate co-treated with mono-(2-ethylhexyl)phthalate co-treated with monobutyl phthalate co-treated with mono-isobutyl phthalate co-treated with monoisononylphthalate co-treated with mono-benzyl phthalate] results in increased positive regulation of cell migration, in Prostate, Epithelial Cells, Cell Line, Transformed (PMID 35861251)
- [[diethyl phthalate results in increased abundance of monoethyl phthalate] which results in increased positive regulation of thyroid hormone generation] which results in increased abundance of Thyroxine, in Serum (PMID 29734584)
- [monoethyl phthalate affects regulation of anti-Mullerian hormone signaling pathway] which results in increased secretion of AMH protein, in Serum (PMID 29206197)
- [diethyl phthalate results in increased abundance of monoethyl phthalate] which results in decreased spermatogenesis, in Semen (PMID 18570050)
- [[Phthalic Acids results in increased abundance of monoethyl phthalate] which results in decreased testosterone secretion] which results in decreased secretion of Testosterone, in Serum (PMID 31093596)
- monoethyl phthalate affects thyroid hormone metabolic process, in Plasma (PMID 27152641)
